Organisms with evidence: Cupriavidus pinatubonensis JMP134
Source: MetaCyc
The source copy stores no step order; order and directions below are inferred from shared metabolites.

Reactions in order:
1. 2,4-dichlorophenoxyacetate + 2-oxoglutarate + oxygen => 2,4-dichlorophenol + glyoxylate + succinate + CO2 (EC 1.14.11.-)
   enzyme: 2,4-dichlorophenoxyacetate dioxygenase [Ralstonia eutropha], encoded by tfdA (Reut_D6479); cofactors: Fe2+
2. 2,4-dichlorophenol + oxygen + NADPH + H+ => 3,5-dichlorocatechol + H2O + NADP+ (EC 1.14.13.20)
   enzyme: 2,4-dichlorophenol 6-monooxygenase [Ralstonia eutropha], encoded by tfdBI (Reut_D6462); cofactors: FAD
   enzyme: 2,4-dichlorophenol monooxygenase [Ralstonia eutropha], encoded by tfdBII (Q46M62)

Genes (3): tfdA, tfdBI, tfdBII

This is the pathway 2,4-dichlorophenoxyacetate degradation

Identifier: PWY-6085
Synonyms: 2,4-dichlorophenoxyacetate degradation,2,4-dichlorophenoxyacetic acid degradation
Pathway class: Chloroaromatic Compound Degradation
Expected taxonomic range: Bacteria
Key reactions: 2,4-dichlorophenoxyacetate dioxygenase
